Histone deacetylase
Organism: Homo sapiens
Source: UniProt family, family

Members (11):
1. HDAC1, HDAC10, HDAC11, HDAC2, HDAC3, HDAC4, HDAC5, HDAC6, HDAC7, HDAC8, HDAC9